Mechanisms of obesity-induced development of endometrial cancer (EC)
Endometrial Cancer as a Metabolic Disease with Dysregulated PI3K Signaling: Shedding Light on Novel Therapeutic Strategies. Satoru Kyo, et al. Int J Mol Sci. 2020 Sep;21(17):6073. PMC7504460, F1

Potential mechanisms of obesity-induced development of endometrial cancer (EC). Obesity induces increased aromatase expression and chronic low-grade inflammation in adipose tissues that play fundamental roles in EC development. The former results in increased estradiol (E2) production, and the latter triggers expression of various adipokines, cytokines, and chemokines, leading to insulin resistance. Insulin resistance causes hyperglycemia, which induces insulin synthesis in the spleen and lipogenesis in the liver. The former subsequently induces hyperinsulinemia, and the latter causes decreased expression of sex hormone-binding globulin (SHBG), leading to enhanced E2 activity. Hyperinsulinemia plays central roles in promoting EC growth via decreased insulin-like growth factor binding protein (IGFBP) 1 with enhanced insulin-like growth factor (IGF)-1 activity and most importantly, switching on of insulin-phosphoinositide 3 kinase (insulin-PI3K) signaling in EC cells. Δ4A: androstenedione, 17β-HSD: 17β-Hydroxysteroid dehydrogenases, T: testosterone, ER: estrogen receptor, adinoR1: adiponectin receptor 1, IR: insulin receptor, IGF1-R: insulin-like growth factor 1-receptor, HNF-4α: hepatocyte nuclear factor-4α. ↑ (up regulation), ↓ (down regulation), ⇢ (expected pathway).

Possible Homo sapiens genes, matched automatically to the figure's text: ADIPOR1, IGF1R, IGF1, SHBG, HNF4A
